GalNAc-chondroitin-dermatan (cpd27133) in ModelSEED biochemistry

formula C8H14NO6R, charge 0; SMILES *O[C@@H]1O[C@H](CO)[C@H](O)[C@H](O)[C@H]1NC(C)=O

Synonyms: N-acetyl-D-galactosaminyl-1,4-beta-D-glucosyluronate-N-acetyl-1,3-beta-D-galactosaminylproteoglycan; N-acetyl-beta-D-galactosaminide-[chondroitin/dermatan]; N-acetyl-beta-D-galactosaminyl-(1->4)-beta-D-glucosyluronate-[proteoglycan]

MetaCyc GalNAc-chondroitin-dermatan

Formed in:
- UDP-N-acetyl-D-galactosamine + CPD-8592 <=> UDP + H+ + GalNAc-chondroitin-dermatan (rxn17542, EC 2.4.1.175)
Consumed in:
- UDPglucuronate + GalNAc-chondroitin-dermatan <=> UDP + CPD-8592 (rxn17577, EC 2.4.1.226)